SLCO1B1 (Homo sapiens): relations recorded in Comparative Toxicogenomics Database (part 1 of 4)
This database curates links between chemicals and genes. Its gene-to-gene pairs are inferred by rule, often only because both genes are linked to the same chemical, so the cited papers may not show a direct effect.

SLCO1B1 catalyses a step that follows the step catalysed by CYP27A1 [PMID 12029625, 12368294, 15841457, 16477808]; CYP7A1 [PMID 2407297, 2744357, 10809780, 12029625, 12815072, 15696852 and 2 more]; FGF19 [PMID 15841457, 22268002]; FGFR4 [PMID 15750181, 15841457].
SLCO1B1 catalyses a step that precedes the step catalysed by ABCC4 [PMID 9007731, 9334206, 11447229, 12507753, 12637526, 12835412 and 3 more]; AS3MT [PMID 16479312, 22005461, 22868225, 22955273, 23970802, 25194983 and 3 more]; CYP2B6 [PMID 20176623, 23249762, 23537005]; CYP3A4 [PMID 10601278, 11959068, 12243603, 15708356, 15801541, 15963098 and 18 more]; CYP3A5 [PMID 16534140, 31102695]; DHRS11 [PMID 16534140, 30926317]; GSTA1 [PMID 8886613, 9084911, 15946636, 16479312, 21504230, 23564645]; GSTA2 [PMID 9084911, 9877184, 15946636, 16479312]; GSTA3 [PMID 21504230, 23564645]; GSTA4 [PMID 14727915, 16479312]; GSTM1 [PMID 6095330, 7826396, 8886613, 9084911, 9545290, 10973735 and 3 more]; GSTM2 [PMID 8924604, 10858281, 16479312]; GSTM3 [PMID 9545290, 16479312]; GSTO1 [PMID 12928150, 15929903, 16479312, 16930657, 23970802]; GSTP1 [PMID 7826396, 8886613, 9877184, 16479312, 21504230, 23564645]; GSTT1 [PMID 14727918, 16479312, 17431481, 21504230, 23564645, 23970802]; GSTZ1 [PMID 1846734, 16479312]; MPO [PMID 16479312]; N6AMT1 [PMID 16479312, 21193388, 23970802]; NAT1 [PMID 15627487, 21430235]; NAT2 [PMID 15627487, 21430235]; PNP [PMID 12928150, 15929903, 16479312, 19248796]; SULT1A1 [PMID 17293380, 24947867]; SULT1E1 [PMID 17293380, 24947867]; SULT2A1 [PMID 16534140, 20102295, 21839837, 31299240, 36473578].
SLCO1B1 catalyses a step that precedes the step catalysed by TYR [PMID 18001220, 24947867]; UGT1A1 [PMID 7263841, 8405382, 9007731, 9334206, 11442279, 12507753 and 2 more]; UGT1A10 [PMID 14557274, 24947867]; UGT1A3 [PMID 10601278, 11950779, 15609409, 16534140, 16738032, 18294823 and 12 more]; UGT1A4 [PMID 16534140, 31299240]; UGT1A7 [PMID 14557274, 15502008, 24947867]; UGT1A8 [PMID 14557274, 15502008, 16534140, 24947867, 31299240]; UGT1A9 [PMID 14557274, 16534140, 24947867, 31299240]; UGT2B15 [PMID 7835232, 24947867]; UGT2B17 [PMID 16534140, 31299240]; UGT2B7 [PMID 16534140, 31299240].
SLCO1B1 changes the state of AAGAB [PMID 16479312, 32406909]; AAMDC [PMID 16479312, 32406909]; AARS1 [PMID 16479312, 32406909]; AARSD1 [PMID 16479312, 32406909]; AASDHPPT [PMID 16479312, 32406909]; ABCA3 [PMID 16479312, 32406909]; ABCA4 [PMID 16479312, 32406909]; ABCC1 [PMID 15579473, 15652233, 16316932, 16479312, 18180276, 18336795 and 6 more]; ABCC2 [PMID 16046661, 22394605, 23121773, 23562342, 23564645, 25106415 and 5 more]; ABCC4 [PMID 16479312, 32406909]; ABHD2 [PMID 16479312, 32406909]; ABI3BP [PMID 16479312, 32406909]; ABL2 [PMID 16479312, 32406909]; ABLIM1 [PMID 16479312, 32406909]; ABLIM3 [PMID 16479312, 32406909]; ABRACL [PMID 16479312, 32406909]; ACACA [PMID 16479312, 32406909]; ACACB [PMID 16479312, 32406909]; ACAP2 [PMID 16479312, 32406909]; ACAT1 [PMID 16479312, 32406909]; ACBD5 [PMID 16479312, 32406909]; ACE2 [PMID 16479312, 32406909]; ACOD1 [PMID 16479312, 32406909]; ACOT7 [PMID 16479312, 32406909]; ACOT9 [PMID 16479312, 32406909].
SLCO1B1 changes the state of ACP1 [PMID 16479312, 32406909]; ACSL4 [PMID 16479312, 32406909]; ACTB [PMID 16479312, 21798748, 24947867, 32406909]; ACTL6A [PMID 16479312, 32406909]; ACTN4 [PMID 16479312, 32406909]; ACTR6 [PMID 16479312, 32406909]; ACTR8 [PMID 16479312, 32406909]; ACTRT3 [PMID 16479312, 32406909]; ACVR1 [PMID 16479312, 32406909]; ACYP2 [PMID 16479312, 32406909]; ADAM11 [PMID 16479312, 32406909]; ADAMTS20 [PMID 16479312, 32406909]; ADAMTS6 [PMID 16479312, 32406909]; ADAMTSL3 [PMID 16479312, 32406909]; ADCY7 [PMID 16479312, 32406909]; ADD3 [PMID 16479312, 32406909]; ADGRV1 [PMID 16479312, 32406909]; ADISSP [PMID 16479312, 32406909]; ADK [PMID 16479312, 32406909]; ADM [PMID 16479312, 32406909]; ADM5 [PMID 16479312, 32406909]; ADPRHL1 [PMID 16479312, 32406909]; ADPRM [PMID 16479312, 32406909]; AFAP1 [PMID 16479312, 32406909]; AFDN [PMID 16479312, 32406909].
SLCO1B1 changes the state of AFF1 [PMID 16479312, 32406909]; AFF4 [PMID 16479312, 32406909]; AFG1L [PMID 16479312, 32406909]; AFG2A [PMID 16479312, 32406909]; AGO3 [PMID 16479312, 32406909]; AHCTF1 [PMID 16479312, 32406909]; AHCY [PMID 16479312, 32406909]; AHNAK [PMID 16479312, 32406909]; AHNAK2 [PMID 16479312, 32406909]; AHR [PMID 10359656, 14644660, 14646185, 15169886, 17869316, 18180859 and 10 more]; AIDA [PMID 16479312, 32406909]; AIG1 [PMID 16479312, 32406909]; AK2 [PMID 16479312, 32406909]; AKAP10 [PMID 16479312, 32406909]; AKAP12 [PMID 16479312, 32406909]; AKAP6 [PMID 16479312, 32406909]; AKIRIN2 [PMID 16479312, 32406909]; AKR1B1 [PMID 11306073, 16479312]; AKR1C1 [PMID 8573067, 16534140, 22022402]; AKR1C2 [PMID 8486699, 8573067, 16534140, 22022402]; ALB [PMID 15884859, 16479312, 16534140, 19900495, 22022402, 23348005 and 4 more]; ALDH3B1 [PMID 16479312, 32406909]; ALDH7A1 [PMID 16479312, 32406909]; ALDH9A1 [PMID 16479312, 32406909]; ALDOA [PMID 16479312, 32406909].
SLCO1B1 changes the state of ALKBH7 [PMID 16479312, 32406909]; ALMS1 [PMID 16479312, 32406909]; ALOX5 [PMID 7577949, 21256917]; ALPK1 [PMID 16479312, 32406909]; AMMECR1 [PMID 16479312, 32406909]; AMN1 [PMID 16479312, 32406909]; AMOTL1 [PMID 16479312, 32406909]; AMOTL2 [PMID 16479312, 32406909]; AMZ2 [PMID 16479312, 32406909]; ANAPC1 [PMID 16479312, 32406909]; ANKDD1A [PMID 16479312, 32406909]; ANKEF1 [PMID 16479312, 32406909]; ANKFY1 [PMID 16479312, 32406909]; ANKIB1 [PMID 16479312, 32406909]; ANKRD13C [PMID 16479312, 32406909]; ANKRD28 [PMID 16479312, 32406909]; ANKRD36 [PMID 16479312, 32406909]; ANKRD36B [PMID 16479312, 32406909]; ANKRD50 [PMID 16479312, 32406909]; ANKRD52 [PMID 16479312, 32406909]; ANKS1A [PMID 16479312, 32406909]; ANLN [PMID 16479312, 32406909]; ANO6 [PMID 16479312, 32406909]; ANPEP [PMID 16479312, 32406909]; ANXA4 [PMID 16479312, 32406909].
SLCO1B1 changes the state of AP1G1 [PMID 16479312, 32406909]; AP2B1 [PMID 16479312, 32406909]; AP2S1 [PMID 16479312, 32406909]; AP3S1 [PMID 16479312, 32406909]; AP4E1 [PMID 16479312, 32406909]; APBB2 [PMID 16479312, 32406909]; APC [PMID 16479312, 32406909]; APEX1 [PMID 16479312, 32406909]; APOA1 [PMID 24947867, 24963805]; APOB [PMID 9512650, 10357840, 11728391, 12612140, 22394605, 23121773 and 2 more]; APOBEC3B [PMID 16479312, 32406909]; APOL2 [PMID 16479312, 32406909]; APOL6 [PMID 16479312, 32406909]; APP [PMID 21440049, 22115781, 23970802, 24947867]; APRT [PMID 16479312, 32406909]; APTX [PMID 16479312, 32406909]; AQR [PMID 16479312, 32406909]; AR [PMID 12970580, 15206167, 15661808, 16479312, 16534140, 16601080 and 10 more]; ARAP2 [PMID 16479312, 32406909]; AREG [PMID 16213893, 16534140, 22820758, 23159501, 23548138, 29681089]; ARF3 [PMID 16479312, 32406909]; ARF5 [PMID 16479312, 32406909]; ARFGEF1 [PMID 16479312, 32406909]; ARFGEF2 [PMID 16479312, 32406909]; ARFIP1 [PMID 16479312, 32406909].
SLCO1B1 changes the state of ARHGAP11A [PMID 16479312, 32406909]; ARHGAP17 [PMID 16479312, 32406909]; ARHGAP21 [PMID 16479312, 32406909]; ARHGAP26 [PMID 16479312, 32406909]; ARHGAP27P1 [PMID 16479312, 32406909]; ARHGAP29 [PMID 16479312, 32406909]; ARHGAP31 [PMID 16479312, 32406909]; ARHGAP35 [PMID 16479312, 32406909]; ARHGDIB [PMID 12874837, 16479312, 24947867, 32406909]; ARHGEF12 [PMID 16479312, 32406909]; ARHGEF28 [PMID 16479312, 32406909]; ARHGEF6 [PMID 16479312, 32406909]; ARHGEF7 [PMID 16479312, 32406909]; ARID1B [PMID 16479312, 32406909]; ARID5B [PMID 16479312, 32406909]; ARIH1 [PMID 16479312, 32406909]; ARL14EPL [PMID 16479312, 32406909]; ARL3 [PMID 16479312, 32406909]; ARL4D [PMID 16479312, 32406909]; ARL6IP1 [PMID 16479312, 32406909]; ARL6IP6 [PMID 16479312, 32406909]; ARPC3 [PMID 16479312, 32406909]; ARPC5L [PMID 16479312, 32406909]; AS3MT [PMID 16479312, 22955273, 25349987]; ASAP1 [PMID 16479312, 32406909].
SLCO1B1 changes the state of ASAP2 [PMID 16479312, 32406909]; ASB3 [PMID 16479312, 32406909]; ASB9 [PMID 16479312, 32406909]; ASCC3 [PMID 16479312, 32406909]; ASF1B [PMID 16479312, 32406909]; ASRGL1 [PMID 16479312, 32406909]; ATAD1 [PMID 16479312, 32406909]; ATAD2 [PMID 16479312, 32406909]; ATE1 [PMID 16479312, 32406909]; ATF4 [PMID 16479312, 24515801, 32406909]; ATF6 [PMID 16479312, 19675143, 20554909, 22959463, 29681089]; ATF7IP [PMID 16479312, 32406909]; ATG12 [PMID 16479312, 24947867, 25293876, 32406909]; ATG2B [PMID 16479312, 32406909]; ATG4C [PMID 16479312, 32406909]; ATG5 [PMID 24947867, 25293876]; ATIC [PMID 16479312, 32406909]; ATM [PMID 16479312, 32406909]; ATOX1 [PMID 16479312, 32406909]; ATP11A [PMID 16479312, 32406909]; ATP11C [PMID 16479312, 32406909]; ATP2B4 [PMID 16479312, 32406909]; ATP2C1 [PMID 16479312, 32406909]; ATP5F1A [PMID 21798748, 24947867]; ATP5F1B [PMID 21798748, 24947867].
SLCO1B1 changes the state of ATP5F1C [PMID 16479312, 32406909]; ATP5F1E [PMID 16479312, 32406909]; ATP5IF1 [PMID 16479312, 32406909]; ATP5MC1 [PMID 16479312, 32406909]; ATP5MC2 [PMID 16479312, 32406909]; ATP5MC3 [PMID 16479312, 32406909]; ATP5ME [PMID 16479312, 32406909]; ATP5MG [PMID 16479312, 32406909]; ATP5MJ [PMID 16479312, 32406909]; ATP5MK [PMID 16479312, 32406909]; ATP5PB [PMID 16479312, 32406909]; ATP5PD [PMID 16479312, 32406909]; ATP5PO [PMID 16479312, 32406909]; ATP6V0C [PMID 16479312, 32406909]; ATP6V1D [PMID 16479312, 32406909]; ATP6V1E1 [PMID 16479312, 32406909]; ATP6V1F [PMID 16479312, 32406909]; ATP8B2 [PMID 16479312, 32406909]; ATP9A [PMID 16479312, 32406909]; ATP9B [PMID 16479312, 32406909]; ATRAID [PMID 16479312, 32406909]; ATRN [PMID 16479312, 32406909]; ATXN10 [PMID 16479312, 32406909]; ATXN1L [PMID 16479312, 32406909]; AURKAIP1 [PMID 16479312, 32406909].
SLCO1B1 changes the state of AURKB [PMID 16479312, 32406909]; AVEN [PMID 16479312, 32406909]; AVP [PMID 3176582, 24712521]; AXL [PMID 16479312, 32406909]; AZIN1 [PMID 16479312, 32406909]; B4GALT3 [PMID 16479312, 32406909]; BACH1 [PMID 16479312, 18550526, 32406909]; BAD [PMID 18455702, 24947867]; BAG2 [PMID 16479312, 32406909]; BAHCC1 [PMID 16479312, 32406909]; BAK1 [PMID 28189646, 29681089]; BAMBI [PMID 16479312, 32406909]; BANF1 [PMID 16479312, 32406909]; BANK1 [PMID 16479312, 32406909]; BAX [PMID 16479312, 18455702, 21165570, 24947867, 32406909]; BCAS2 [PMID 16479312, 32406909]; BCL2L1 [PMID 18455702, 24947867, 28189646, 29681089]; BCL9 [PMID 16479312, 32406909]; BCLAF1 [PMID 16479312, 32406909]; BCOR [PMID 16479312, 32406909]; BCR [PMID 16479312, 32406909]; BCS1L [PMID 16479312, 32406909]; BET1 [PMID 16479312, 32406909]; BICC1 [PMID 16479312, 32406909]; BICRAL [PMID 16479312, 32406909].
SLCO1B1 changes the state of BID [PMID 12576300, 15663564, 15705602, 16046661, 16158945, 16219905 and 31 more]; BIRC5 [PMID 16479312, 18377872, 24947867, 32406909]; BIRC6 [PMID 16479312, 32406909]; BLM [PMID 16479312, 32406909]; BLOC1S1 [PMID 16479312, 32406909]; BLOC1S3 [PMID 16479312, 32406909]; BLTP1 [PMID 16479312, 32406909]; BLTP3A [PMID 16479312, 32406909]; BLTP3B [PMID 16479312, 32406909]; BMP2 [PMID 16470222, 22394605, 23121773, 25106415]; BMPR2 [PMID 16479312, 32406909]; BMS1P4 [PMID 16479312, 32406909]; BMT2 [PMID 16479312, 32406909]; BNC1 [PMID 16479312, 32406909]; BNIP3 [PMID 16479312, 32406909]; BOD1L1 [PMID 16479312, 32406909]; BOLA3 [PMID 16479312, 32406909]; BPGM [PMID 16479312, 32406909]; BPTF [PMID 16479312, 32406909]; BRCA2 [PMID 16479312, 32406909]; BRD1 [PMID 16479312, 32406909]; BRD8 [PMID 16479312, 32406909]; BRPF3 [PMID 16479312, 32406909]; BRWD3 [PMID 16479312, 32406909]; BST2 [PMID 16479312, 32406909].
SLCO1B1 changes the state of BTAF1 [PMID 16479312, 32406909]; BTBD10 [PMID 16479312, 32406909]; BTBD3 [PMID 16479312, 32406909]; BTF3 [PMID 16479312, 32406909]; BTF3L4 [PMID 16479312, 32406909]; BTG1 [PMID 16479312, 32406909]; BUB1B [PMID 16479312, 32406909]; BUB3 [PMID 16479312, 32406909]; BUD23 [PMID 16479312, 32406909]; C3 [PMID 16479312, 32406909]; CAB39 [PMID 16479312, 32406909]; CAB39L [PMID 16479312, 32406909]; CACNA1A [PMID 16479312, 32406909]; CACYBP [PMID 16479312, 32406909]; CALCOCO1 [PMID 16479312, 32406909]; CALM1 [PMID 16479312, 32406909]; CAMK2G [PMID 16479312, 32406909]; CAMSAP2 [PMID 16479312, 32406909]; CAPN2 [PMID 16479312, 32406909]; CAPNS1 [PMID 16479312, 32406909]; CAPRIN1 [PMID 16479312, 32406909]; CAPZA1 [PMID 16479312, 32406909]; CARHSP1 [PMID 16479312, 32406909]; CASK [PMID 16479312, 32406909]; CASP1 [PMID 28814068, 29681089, 30878009, 31313453, 31836503, 33159583 and 2 more].
SLCO1B1 changes the state of CASP10 [PMID 21933852, 24947867]; CASP2 [PMID 16534140, 19054763, 22022402]; CASP3 [PMID 12140745, 12672908, 12874837, 14505808, 14674888, 14688022 and 121 more]; CASP6 [PMID 16534140, 21362627, 21912678, 23970802, 31299240]; CASP7 [PMID 14688022, 16479312, 18483502, 18787224, 22387748, 23564645 and 6 more]; CASP8 [PMID 16479312, 16534140, 17548900, 18172863, 18359480, 18455702 and 18 more]; CASP9 [PMID 15876423, 16479312, 16534140, 17553788, 18172863, 18331776 and 27 more]; CAST [PMID 16479312, 32406909]; CATSPERZ [PMID 16479312, 32406909]; CAV1 [PMID 16479312, 32406909]; CAVIN4 [PMID 16479312, 32406909]; CBFB [PMID 16479312, 32406909]; CBL [PMID 16479312, 32406909]; CBLB [PMID 16479312, 32406909]; CBLL1 [PMID 16479312, 32406909]; CBR1 [PMID 16479312, 24947867, 25526675, 25541467, 32406909]; CBS [PMID 16479312, 32406909]; CBX7 [PMID 16479312, 32406909]; CBY1 [PMID 16479312, 32406909]; CCDC115 [PMID 16479312, 32406909]; CCDC117 [PMID 16479312, 32406909]; CCDC127 [PMID 16479312, 32406909]; CCDC167 [PMID 16479312, 32406909]; CCDC169 [PMID 16479312, 32406909]; CCDC28A [PMID 16479312, 32406909].
SLCO1B1 changes the state of CCDC34 [PMID 16479312, 32406909]; CCDC43 [PMID 16479312, 32406909]; CCDC59 [PMID 16479312, 32406909]; CCDC69 [PMID 16479312, 32406909]; CCDC90B [PMID 16479312, 32406909]; CCDC93 [PMID 16479312, 32406909]; CCK [PMID 16046661, 19560444, 21430235, 22394605, 23121773, 25106415]; CCL2 [PMID 10359894, 10919993, 16479312, 17191019, 17618502, 20026096 and 15 more]; CCL26 [PMID 16479312, 32406909]; CCL3 [PMID 19211157, 20176623]; CCL4 [PMID 19211157, 20176623]; CCL5 [PMID 10359894, 10919993, 16479312, 29681089, 32487172]; CCNA2 [PMID 16479312, 32406909]; CCNB1 [PMID 19009557, 24947867]; CCNB2 [PMID 16479312, 32406909]; CCND1 [PMID 22394507, 24947867]; CCND3 [PMID 16479312, 32406909]; CCNDBP1 [PMID 16479312, 32406909]; CCNE1 [PMID 12934110, 24947867]; CCNH [PMID 16479312, 32406909]; CCNYL2 [PMID 16479312, 32406909]; CCP110 [PMID 16479312, 32406909]; CCSAP [PMID 16479312, 32406909]; CCSER2 [PMID 16479312, 32406909]; CCT2 [PMID 16479312, 32406909].
SLCO1B1 changes the state of CCT4 [PMID 16479312, 32406909]; CCT5 [PMID 16479312, 32406909]; CCT7 [PMID 16479312, 32406909]; CCT8 [PMID 16479312, 32406909]; CD24 [PMID 16479312, 32406909]; CD2AP [PMID 16479312, 32406909]; CDA [PMID 16479312, 32406909]; CDAN1 [PMID 16479312, 32406909]; CDC14A [PMID 16479312, 32406909]; CDC14B [PMID 16479312, 32406909]; CDC20 [PMID 16479312, 32406909]; CDC42 [PMID 16479312, 32406909]; CDC42BPA [PMID 16479312, 32406909]; CDC42BPB [PMID 16479312, 32406909]; CDC42EP3 [PMID 16479312, 32406909]; CDC42EP4 [PMID 16479312, 32406909]; CDC45 [PMID 16479312, 32406909]; CDCA2 [PMID 16479312, 32406909]; CDCA5 [PMID 16479312, 32406909]; CDCA8 [PMID 16479312, 32406909]; CDH1 [PMID 16479312, 31773452]; CDH8 [PMID 16479312, 32406909]; CDK12 [PMID 16479312, 32406909]; CDK14 [PMID 16479312, 32406909]; CDK17 [PMID 16479312, 32406909].
SLCO1B1 changes the state of CDK2 [PMID 11322924, 24947867]; CDK2AP1 [PMID 16479312, 32406909]; CDK2AP2 [PMID 16479312, 32406909]; CDK5 [PMID 16479312, 32406909]; CDK5R1 [PMID 16479312, 18242949]; CDK5RAP2 [PMID 16479312, 32406909]; CDK6 [PMID 16479312, 32406909]; CDK9 [PMID 16479312, 32406909]; CDKL5 [PMID 16479312, 32406909]; CDKN1A [PMID 11322924, 12934110, 16479312, 24947867, 32406909]; CDKN1B [PMID 11322924, 24947867]; CDKN2A [PMID 16479312, 29681089, 31551408, 32406909]; CDKN2AIPNL [PMID 16479312, 32406909]; CDKN2C [PMID 16479312, 32406909]; CDKN3 [PMID 16479312, 32406909]; CEBPB [PMID 16008523, 16479312, 21857970, 24947867, 25875015]; CEBPG [PMID 16479312, 32406909]; CELSR1 [PMID 16479312, 32406909]; CENPA [PMID 16479312, 32406909]; CENPE [PMID 16479312, 32406909]; CENPF [PMID 16479312, 32406909]; CENPH [PMID 16479312, 32406909]; CENPL [PMID 16479312, 32406909]; CENPW [PMID 16479312, 32406909]; CEP112 [PMID 16479312, 32406909].
SLCO1B1 changes the state of CEP120 [PMID 16479312, 32406909]; CEP135 [PMID 16479312, 32406909]; CEP152 [PMID 16479312, 32406909]; CEP170 [PMID 16479312, 32406909]; CEP192 [PMID 16479312, 32406909]; CEP20 [PMID 16479312, 32406909]; CEP250 [PMID 16479312, 32406909]; CEP350 [PMID 16479312, 32406909]; CEP44 [PMID 16479312, 32406909]; CEP83 [PMID 16479312, 32406909]; CEP97 [PMID 16479312, 32406909]; CERK [PMID 16479312, 32406909]; CERS6 [PMID 16479312, 32406909]; CERT1 [PMID 16479312, 32406909]; CETN2 [PMID 16479312, 32406909]; CETN3 [PMID 16479312, 32406909]; CFAP20 [PMID 16479312, 32406909]; CFAP97 [PMID 16479312, 32406909]; CGAS [PMID 23564645, 36435412]; CGNL1 [PMID 16479312, 32406909]; CGRRF1 [PMID 16479312, 32406909]; CH25H [PMID 16479312, 32406909]; CHAC1 [PMID 16479312, 32406909]; CHASERR [PMID 16479312, 32406909]; CHCHD1 [PMID 16479312, 32406909].
SLCO1B1 changes the state of CHCHD2 [PMID 16479312, 32406909]; CHCHD3 [PMID 16479312, 32406909]; CHCHD4 [PMID 16479312, 32406909]; CHCHD5 [PMID 16479312, 32406909]; CHD2 [PMID 16479312, 32406909]; CHD3 [PMID 16479312, 32406909]; CHD6 [PMID 16479312, 32406909]; CHD8 [PMID 16479312, 32406909]; CHD9 [PMID 16479312, 32406909]; CHEK1 [PMID 22484375, 24712521]; CHFR [PMID 16479312, 32406909]; CHM [PMID 16479312, 32406909]; CHMP5 [PMID 16479312, 32406909]; CHN1 [PMID 16479312, 32406909]; CHORDC1 [PMID 16479312, 32406909]; CHP1 [PMID 16479312, 32406909]; CHRDL1 [PMID 16479312, 32406909]; CHRM3 [PMID 12379313, 12464352, 22022402]; CHST11 [PMID 16479312, 32406909]; CHTF18 [PMID 16479312, 32406909]; CHUK [PMID 16479312, 33097607]; CIAO2A [PMID 16479312, 32406909]; CIAO2B [PMID 16479312, 32406909]; CIART [PMID 16479312, 32406909]; CIR1 [PMID 16479312, 32406909].
SLCO1B1 changes the state of CIT [PMID 16479312, 32406909]; CITED2 [PMID 16479312, 32406909]; CKAP2L [PMID 16479312, 32406909]; CKAP5 [PMID 16479312, 32406909]; CKLF [PMID 16479312, 32406909]; CKS1B [PMID 16479312, 32406909]; CKS2 [PMID 16479312, 32406909]; CLASP1 [PMID 16479312, 32406909]; CLASP2 [PMID 16479312, 32406909]; CLDN14 [PMID 16479312, 32406909]; CLDN3 [PMID 16479312, 32406909]; CLEC11A [PMID 16479312, 32406909]; CLEC2B [PMID 16479312, 32406909]; CLIC1 [PMID 16479312, 32406909]; CLIC4 [PMID 16479312, 32406909]; CLIP1 [PMID 16479312, 32406909]; CLIP2 [PMID 16479312, 32406909]; CLNS1A [PMID 16479312, 32406909]; CLPP [PMID 16479312, 32406909]; CLPX [PMID 16479312, 32406909]; CLTA [PMID 16479312, 32406909]; CLTB [PMID 16479312, 32406909]; CLTC [PMID 16479312, 32406909]; CLTRN [PMID 16479312, 32406909]; CMC1 [PMID 16479312, 32406909].
SLCO1B1 changes the state of CMSS1 [PMID 16479312, 32406909]; CNBP [PMID 16479312, 32406909]; CNIH4 [PMID 16479312, 32406909]; CNKSR3 [PMID 16479312, 32406909]; CNOT1 [PMID 16479312, 32406909]; CNOT2 [PMID 16479312, 32406909]; CNOT6 [PMID 16479312, 32406909]; CNOT9 [PMID 16479312, 32406909]; CNRIP1 [PMID 16479312, 32406909]; CNST [PMID 16479312, 32406909]; COA1 [PMID 16479312, 32406909]; COA4 [PMID 16479312, 32406909]; COA8 [PMID 16479312, 32406909]; COG2 [PMID 16479312, 32406909]; COG3 [PMID 16479312, 32406909]; COG6 [PMID 16479312, 32406909]; COL12A1 [PMID 16479312, 32406909]; COL1A1 [PMID 19814765, 24947867]; COL27A1 [PMID 16479312, 32406909]; COL3A1 [PMID 16479312, 32406909]; COL4A1 [PMID 16479312, 32406909]; COL5A1 [PMID 16479312, 32406909]; COL5A2 [PMID 16479312, 32406909]; COL6A3 [PMID 16479312, 32406909]; COMMD1 [PMID 16479312, 32406909].
SLCO1B1 changes the state of COMMD10 [PMID 16479312, 32406909]; COMMD4 [PMID 16479312, 32406909]; COMMD6 [PMID 16479312, 32406909]; COMMD9 [PMID 16479312, 32406909]; COPB1 [PMID 16479312, 32406909]; COPRS [PMID 16479312, 32406909]; COPS4 [PMID 16479312, 32406909]; COPS6 [PMID 16479312, 32406909]; COPS8 [PMID 16479312, 32406909]; COPS9 [PMID 16479312, 32406909]; COPZ1 [PMID 16479312, 32406909]; COQ10B [PMID 16479312, 32406909]; COQ2 [PMID 16479312, 32406909]; COQ3 [PMID 16479312, 32406909]; COQ5 [PMID 16479312, 32406909]; COTL1 [PMID 16479312, 32406909]; COX14 [PMID 16479312, 32406909]; COX16 [PMID 16479312, 32406909]; COX4I1 [PMID 16479312, 32406909]; COX5A [PMID 16479312, 32406909]; COX5B [PMID 16479312, 32406909]; COX6A1 [PMID 16479312, 32406909]; COX6B1 [PMID 16479312, 32406909]; COX6C [PMID 16479312, 32406909]; COX7A2 [PMID 16479312, 32406909].
SLCO1B1 changes the state of COX7A2L [PMID 16479312, 32406909]; COX7B [PMID 16479312, 32406909]; COX7C [PMID 16479312, 32406909]; COX8A [PMID 16479312, 32406909]; CPEB2 [PMID 16479312, 32406909]; CPEB3 [PMID 16479312, 32406909]; CPEB4 [PMID 16479312, 32406909]; CPLANE1 [PMID 16479312, 32406909]; CPS1 [PMID 16479312, 32406909]; CPSF1 [PMID 16479312, 32406909]; CPSF2 [PMID 16479312, 32406909]; CPSF3 [PMID 16479312, 32406909]; CRAMP1 [PMID 16479312, 32406909]; CREB1 [PMID 16479312, 24712521, 25575725, 32406909]; CREB3L2 [PMID 16479312, 32406909]; CREB5 [PMID 16479312, 32406909]; CREBBP [PMID 16479312, 20199942, 32406909, 33097607]; CREBRF [PMID 16479312, 32406909]; CRIP2 [PMID 16479312, 32406909]; CRIPT [PMID 16479312, 32406909]; CRP [PMID 19675143, 29681089]; CRYL1 [PMID 16479312, 32406909]; CRYZL1 [PMID 16479312, 32406909]; CSE1L [PMID 16479312, 32406909]; CSF2 [PMID 8398164, 10051702, 10645887, 11694458, 15180920, 17618502 and 12 more].
SLCO1B1 changes the state of CSF3 [PMID 20026096, 29681089]; CSNK1E [PMID 16479312, 29109149]; CSNK1G3 [PMID 16479312, 32406909]; CSNK2A1 [PMID 21798748, 24947867]; CSNK2A3 [PMID 21798748, 24947867]; CSNK2B [PMID 16479312, 21798748, 24947867, 32406909]; CSRNP3 [PMID 16479312, 32406909]; CSRP2 [PMID 16479312, 32406909]; CSTF1 [PMID 16479312, 32406909]; CTBP2 [PMID 16479312, 32406909]; CTCF [PMID 16479312, 32406909]; CTDSPL2 [PMID 16479312, 32406909]; CTNNB1 [PMID 15670774, 16479312, 24947867, 32406909]; CTTNBP2NL [PMID 16479312, 32406909]; CUEDC2 [PMID 16479312, 32406909]; CUL2 [PMID 16479312, 32406909]; CUL3 [PMID 16479312, 32406909]; CUL5 [PMID 16479312, 32406909]; CUL9 [PMID 16479312, 32406909]; CUX1 [PMID 16479312, 32406909]; CWC22 [PMID 16479312, 32406909]; CWC27 [PMID 16479312, 32406909]; CWF19L1 [PMID 16479312, 32406909]; CXCL1 [PMID 12231210, 21430235, 23638009, 25219656, 27377055, 28555929 and 2 more]; CXCL10 [PMID 21756928, 21967610, 24947867, 26066604].
SLCO1B1 changes the state of CXCL8 [PMID 8398164, 8584542, 10051702, 10359894, 10919993, 15180920 and 68 more]; CYC1 [PMID 16479312, 32406909]; CYCS [PMID 16479312, 17553788, 18359480, 24947867]; CYFIP1 [PMID 16479312, 32406909]; CYP1A1 [PMID 10359656, 14644660, 14646185, 17869316, 18180859, 19034627 and 7 more]; CYP1A2 [PMID 10620351, 24947867]; CYP1B1 [PMID 21053930, 24947867]; CYP24A1 [PMID 16534140, 21917910, 22022402]; CYP26B1 [PMID 16479312, 32406909]; CYP3A4 [PMID 16479312, 18206979]; CYSTM1 [PMID 16479312, 32406909]; CYTH3 [PMID 16479312, 32406909]; CYTOR [PMID 16479312, 32406909]; DAAM1 [PMID 16479312, 32406909]; DANCR [PMID 16479312, 32406909]; DAPK1 [PMID 16479312, 30177839]; DARS1-AS1 [PMID 16479312, 32406909]; DBF4 [PMID 16479312, 32406909]; DBI [PMID 16479312, 32406909]; DBT [PMID 16479312, 32406909]; DCAKD [PMID 16479312, 32406909]; DCK [PMID 16479312, 32406909]; DCP2 [PMID 16479312, 32406909]; DCTN3 [PMID 16479312, 32406909]; DCTN5 [PMID 16479312, 32406909].
SLCO1B1 changes the state of DCTPP1 [PMID 16479312, 32406909]; DCUN1D5 [PMID 16479312, 32406909]; DDHD1 [PMID 16479312, 32406909]; DDIT3 [PMID 16479312, 32406909]; DDIT4 [PMID 16008523, 16479312]; DDT [PMID 16479312, 32406909]; DDX1 [PMID 16479312, 32406909]; DDX17 [PMID 16479312, 32406909]; DDX3X [PMID 16479312, 32406909]; DDX42 [PMID 16479312, 32406909]; DDX5 [PMID 16479312, 32406909]; DDX60 [PMID 16479312, 32406909]; DDX60L [PMID 16479312, 32406909]; DECR1 [PMID 16479312, 32406909]; DENND5A [PMID 16479312, 32406909]; DERA [PMID 16479312, 32406909]; DFFA [PMID 16479312, 32406909]; DGKA [PMID 16479312, 32406909]; DGKH [PMID 16479312, 32406909]; DGUOK [PMID 16479312, 32406909]; DHFR [PMID 24712521, 34953855]; DHRS2 [PMID 16479312, 32406909]; DHX15 [PMID 16479312, 32406909]; DIABLO [PMID 16479312, 32406909]; DIAPH2 [PMID 16479312, 32406909].
SLCO1B1 changes the state of DICER1 [PMID 16479312, 32406909]; DIP2A [PMID 16479312, 32406909]; DIP2B [PMID 16479312, 32406909]; DLAT [PMID 16479312, 32406909]; DLG1 [PMID 16479312, 32406909]; DLG5 [PMID 16479312, 32406909]; DLGAP1-AS2 [PMID 16479312, 32406909]; DLST [PMID 16479312, 32406909]; DMAC1 [PMID 16479312, 32406909]; DMAC2 [PMID 16479312, 32406909]; DMD [PMID 16479312, 32406909]; DNA2 [PMID 16479312, 32406909]; DNAAF10 [PMID 16479312, 32406909]; DNAH1 [PMID 16479312, 32406909]; DNAJB1 [PMID 16479312, 32406909]; DNAJB14 [PMID 16479312, 32406909]; DNAJC13 [PMID 16479312, 32406909]; DNAL1 [PMID 16479312, 32406909]; DNM2 [PMID 16479312, 32406909]; DNMBP [PMID 16479312, 32406909]; DNMT1 [PMID 29681089, 31551408]; DNMT3B [PMID 16479312, 29681089, 31551408, 32406909]; DOCK1 [PMID 16479312, 32406909]; DOCK10 [PMID 16479312, 32406909]; DOCK11 [PMID 16479312, 32406909].
SLCO1B1 changes the state of DOCK4 [PMID 16479312, 32406909]; DOCK5 [PMID 16479312, 32406909]; DOCK6 [PMID 16479312, 32406909]; DOCK7 [PMID 16479312, 32406909]; DOCK9 [PMID 16479312, 32406909]; DOP1B [PMID 16479312, 32406909]; DPCD [PMID 16479312, 32406909]; DPP8 [PMID 16479312, 32406909]; DPP9 [PMID 16479312, 32406909]; DPY19L4 [PMID 16479312, 32406909]; DPY30 [PMID 16479312, 32406909]; DRG1 [PMID 16479312, 32406909]; DROSHA [PMID 16479312, 32406909]; DST [PMID 16479312, 32406909]; DSTN [PMID 16479312, 32406909]; DSTYK [PMID 16479312, 32406909]; DTD1 [PMID 16479312, 32406909]; DTWD1 [PMID 16479312, 32406909]; DTYMK [PMID 16479312, 32406909]; DUSP1 [PMID 16479312, 32406909]; DUT [PMID 16479312, 32406909]; DYNC1H1 [PMID 16479312, 32406909]; DYNC1LI1 [PMID 16479312, 32406909]; DYNC1LI2 [PMID 16479312, 32406909]; DYNLL1 [PMID 16479312, 32406909].
SLCO1B1 changes the state of DYNLRB1 [PMID 16479312, 32406909]; DYRK1A [PMID 16479312, 32406909]; DYRK2 [PMID 16479312, 32406909]; DYSF [PMID 16479312, 32406909]; DZIP1L [PMID 16479312, 32406909]; E2F1 [PMID 22484375, 24712521]; E2F7 [PMID 16479312, 32406909]; E2F8 [PMID 16479312, 32406909]; EBP [PMID 16479312, 32406909]; ECHS1 [PMID 16479312, 32406909]; ECI2 [PMID 16479312, 32406909]; ECPAS [PMID 16479312, 32406909]; ECT2 [PMID 16479312, 32406909]; EDN1 [PMID 19079593, 20021702, 21665049, 24947867]; EEA1 [PMID 16479312, 32406909]; EEF1A1 [PMID 16479312, 32406909]; EEF1B2 [PMID 16479312, 32406909]; EEF1G [PMID 16479312, 32406909]; EEIG1 [PMID 16479312, 32406909]; EFEMP1 [PMID 16479312, 22872678]; EFHD2 [PMID 16479312, 32406909]; EFNA1 [PMID 16534140, 21479221, 22022402, 22529030, 23489211]; EFR3A [PMID 16479312, 32406909]; EGF [PMID 16479312, 31773452]; EGFR [PMID 16479312, 32406909].